MNXR107394: (1-hydroxycyclohexan-1-yl)acetyl-CoA cyclohexanone-lyase

Reaction: acetyl-CoA (MNXM1104266) + cyclohexanone (MNXM835) = (1-hydroxycyclohexan-1-yl)acetyl-CoA (MNXM4153)
Mass and charge balanced.
EC numbers: 4.1.3.35 ((1-hydroxycyclohexan-1-yl)acetyl-CoA lyase)

The same reaction in each source database:
- KEGG R02232 ((1-hydroxycyclohexan-1-yl)acetyl-CoA cyclohexanone-lyase): (1-Hydroxycyclohexan-1-yl)acetyl-CoA <=> Acetyl-CoA + Cyclohexanone
- MetaCyc 4.1.3.35-RXN: (1-hydroxycyclohexan-1-yl)acetyl-CoA = cyclohexanone + acetyl-CoA
- Rhea 23868: (1-hydroxycyclohexan-1-yl)acetyl-CoA = cyclohexanone + acetyl-CoA
- ModelSEED rxn01599 ((1-Hydroxycyclohexan-1-yl)acetyl-CoA cyclohexanone-lyase; (1-hydroxycyclohexan-1-yl)acetyl-CoA cyclohexanone-lyase; (1-hydroxycyclohexan-1-yl)acetyl-CoA cyclohexanone-lyase (acetyl-CoA-forming); (1-hydroxycyclohexan-1-yl)acetyl-CoA lyase; R02232): (1-Hydroxycyclohexan-1-yl)acetyl-CoA = Acetyl-CoA + Cyclohexanone
